Delphinidin 3,5,3'-triglucoside (cpd15030) in ModelSEED biochemistry

formula C33H40O22, charge 0, mass 787.0; SMILES [O-]c1cc(O[C@@H]2O[C@H](CO)[C@@H](O)[C@H](O)[C@H]2O)c2cc(O[C@@H]3O[C@H](CO)[C@@H](O)[C@H](O)[C@H]3O)c(-c3cc(O)c(O)c(O[C@@H]4O[C@H](CO)[C@@H](O)[C@H](O)[C@H]4O)c3)[o+]c2c1; InChIKey YDAVXGXZAIUFTB-KCRRSQHJSA-N

Synonyms: 3,5-bis(beta-D-glucopyranosyloxy)-2-[3-(beta-D-glucopyranosyloxy)-4,5-dihydroxyphenyl]chromenium-7-olate; delphinidin 3,3',5-tri-O-beta-D-glucoside

KEGG C16314; MetaCyc CPD-7966; ChEBI 77844

Formed in:
- UDP-glucose + Delphin => UDP + H+ + Delphinidin 3,5,3'-triglucoside (rxn07702, EC 2.4.1.238)
- Delphin + UDP-GLUCOSE => UDP + H+ + Delphinidin 3,5,3'-triglucoside (rxn24708, EC 2.4.1.238)
Consumed in:
- Delphinidin 3,5,3'-triglucoside <=> Gentiodelphin (rxn07715)
- Caffeoyl-CoA + Delphinidin 3,5,3'-triglucoside <=> CoA + delphinidin 3-O-glucosyl-5-O-caffeoylglucoside-3'-O-glucoside (rxn24709, EC 2.3.1.-)